Relations of Homo sapiens LINC01820 in Comparative Toxicogenomics Database, through Pathway Commons

LINC01820 is affected by Lactic Acid [PMID 30851411].